S100A7A (S100 calcium binding protein A7A)
Signalling relations curated in SPIKE. Organism: Homo sapiens.

- Interacts with: S100A16 (Y2H) [PMID 16189514]